Relations of Homo sapiens (-)-cotinine in Comparative Toxicogenomics Database, through Pathway Commons

(-)-cotinine is produced from Nicotine.